Tpt1: innate immunity interactions
Curated in InnateDB. Organism: Mus musculus.

- Mcl1 interacts with Tpt1 (physical association). anti bait coimmunoprecipitation, T cell, spleen, PMID 15870695
- Stat4 interacts with Tpt1 (transcriptional regulation; Tpt1 dna). chromatin immunoprecipitation array, CD4-positive helper T cell, PMID 19710469
- Tpt1 interacts with Bcl2l1 (physical association). anti bait coimmunoprecipitation, T cell, spleen, PMID 15870695